AMP biosynthesis via de novo pathway: steps and enzymes across species

Class: Purine metabolism. Curated in 808 organisms.

Sub-pathway: AMP from IMP
Step 1 of 2:
- Adenylosuccinate synthetase (EC 6.3.4.4), 771 proteins: IMP + L-aspartate + GTP = N(6)-(1,2-dicarboxyethyl)-AMP + GDP + phosphate + 2 H(+)
- Adenylosuccinate synthetase, chloroplastic (EC 6.3.4.4), 10 proteins: IMP + L-aspartate + GTP = N(6)-(1,2-dicarboxyethyl)-AMP + GDP + phosphate + 2 H(+)
- Adenylosuccinate synthetase 1 (EC 6.3.4.4), 8 proteins: IMP + L-aspartate + GTP = N(6)-(1,2-dicarboxyethyl)-AMP + GDP + phosphate + 2 H(+)
- Adenylosuccinate synthetase 2 (EC 6.3.4.4), 8 proteins: IMP + L-aspartate + GTP = N(6)-(1,2-dicarboxyethyl)-AMP + GDP + phosphate + 2 H(+)
- Adenylosuccinate synthetase isozyme 2 (EC 6.3.4.4), 7 proteins: IMP + L-aspartate + GTP = N(6)-(1,2-dicarboxyethyl)-AMP + GDP + phosphate + 2 H(+)
- Adenylosuccinate synthetase isozyme 1 (EC 6.3.4.4), 6 proteins: IMP + L-aspartate + GTP = N(6)-(1,2-dicarboxyethyl)-AMP + GDP + phosphate + 2 H(+)
- Adenylosuccinate synthetase 1, chloroplastic (EC 6.3.4.4), 5 proteins: IMP + L-aspartate + GTP = N(6)-(1,2-dicarboxyethyl)-AMP + GDP + phosphate + 2 H(+)
- Adenylosuccinate synthetase 2, chloroplastic (EC 6.3.4.4), 5 proteins: IMP + L-aspartate + GTP = N(6)-(1,2-dicarboxyethyl)-AMP + GDP + phosphate + 2 H(+)
- Adenylosuccinate synthetase isozyme 1 A (EC 6.3.4.4), 2 proteins: IMP + L-aspartate + GTP = N(6)-(1,2-dicarboxyethyl)-AMP + GDP + phosphate + 2 H(+)
- Adenylosuccinate synthetase isozyme 1 B (EC 6.3.4.4), 2 proteins: IMP + L-aspartate + GTP = N(6)-(1,2-dicarboxyethyl)-AMP + GDP + phosphate + 2 H(+)
- Adenylosuccinate synthetase isozyme 1 C (EC 6.3.4.4), 1 protein: IMP + L-aspartate + GTP = N(6)-(1,2-dicarboxyethyl)-AMP + GDP + phosphate + 2 H(+)
- Adenylosuccinate synthetase isozyme 2 A (EC 6.3.4.4), 1 protein: IMP + L-aspartate + GTP = N(6)-(1,2-dicarboxyethyl)-AMP + GDP + phosphate + 2 H(+)
- Adenylosuccinate synthetase isozyme 2 B (EC 6.3.4.4), 1 protein: IMP + L-aspartate + GTP = N(6)-(1,2-dicarboxyethyl)-AMP + GDP + phosphate + 2 H(+)
- Adenylosuccinate synthetase, organellar chromatophore (EC 6.3.4.4), 1 protein: IMP + L-aspartate + GTP = N(6)-(1,2-dicarboxyethyl)-AMP + GDP + phosphate + 2 H(+)
Step 2 of 2:
- Adenylosuccinate lyase (EC 4.3.2.2), 47 proteins: N(6)-(1,2-dicarboxyethyl)-AMP = fumarate + AMP; (2S)-2-[5-amino-1-(5-phospho-beta-D-ribosyl)imidazole-4-carboxamido]succinate = 5-amino-1-(5-phospho-beta-D-ribosyl)imidazole-4-carboxamide + fumarate
